Reaction: H2O + Formaldehyde + Methyl viologen <-> Formate + Reduced methyl viologen (SABIO-RK)
MetaNetX Reaction: MNXR130868

Pyrococcus furiosus: aldehyde ferredoxin oxidoreductase (EC 1.2.7.5), aor (Q51739). Source: Characterization of a novel tungsten-containing formaldehyde ferredoxin oxidoreductase from the hyperthermophilic archaeon, Thermococcus litoralis. A role for tungsten in peptide catabolism (PMID 8390467).
  - Methyl viologen + Formaldehyde + H2O => Reduced methyl viologen + Formate; rate law Michaelis-Menten; pH 8.4, 80 °C; concentration(Formaldehyde) 0 to 0.12 M, concentration(Methyl viologen) 0.005 M, Vmax 0.004917 mol s^-1 g^-1, Km(Formaldehyde) 0.00072 M
Thermococcus litoralis: aldehyde ferredoxin oxidoreductase (EC 1.2.7.5), for (Q56303). Source: Characterization of a novel tungsten-containing formaldehyde ferredoxin oxidoreductase from the hyperthermophilic archaeon, Thermococcus litoralis. A role for tungsten in peptide catabolism (PMID 8390467).
  - Formaldehyde + H2O + Methyl viologen => Reduced methyl viologen + Formate; rate law Michaelis-Menten; pH 8.4, 80 °C; Vmax 0.0002917 mol s^-1 g^-1, concentration(Formaldehyde) 0 to 0.12 M, Km(Formaldehyde) 0.062 M, concentration(Methyl viologen) 0.005 M